Sevasemten (USAN/INN)
KEGG drug D12902

Properties:
Formula: C16H11F4N5O2
Exact mass: 381.0849
Mol weight: 381.2845

Efficacy:
Myosin inhibitor

Pathways of the targets:
Motor proteins (hsa04814)
Cytoskeleton in muscle cells (hsa04820)

Networks:
Cytoskeleton in muscle cells (nt06539)

Comment:
Treatment of dystrophinopathy, including Duchenne muscular dystrophy and Becker muscular dystrophy

Cross-references:
CAS: 2417395-15-2
